PslF (pslF, PA2236)

Organism: Pseudomonas aeruginosa PAO1
Location: Cytoplasmic
General function: biofilm formation, biosynthetic process, single-species biofilm formation, extracellular polysaccharide biosynthetic process
Specific function: transferase activity, transferring glycosyl groups